Organism: Homo sapiens
Source: PhosphoSitePlus regulatory sites

Modified sites with a known effect (2):
- Y95 phosphorylation: DRRFRGRyRSPYSGP | process: transcription, induced | note: expression of ER (or PR) responsive genes | PMID 27018250
- Y99 phosphorylation: RGRYRSPySGPKFNS | process: transcription, induced | note: expression of ER (or PR) responsive genes | PMID 27018250

Protein: RBM39 (RNA binding motif protein 39)
Protein type: Nuclear receptor co-regulator; RNA-binding; Spliceosome
UniProt: Q14498
